# LPAR2-SIVA1 complex

Organism: Homo sapiens
Source: CORUM
Cell line: HEK 293T cells, LPA1/2 double knock-out mouse embryonic fibroblasts
Purification: coimmunoprecipitation; fluorescence microscopy
Reference: PMID 19293149

Siva-1 colocalized with LPA2 and S1P4 but not S1P1 in the cytosol in LPA1/2 DKO MEFs (double knock-out mouse embryonic fibroblasts) (PMID: 19293149). Prolonged LPA stimulation promotes the association of Siva-1 with the LPA2 receptor and targets both proteins for ubiquitination and degradation. Siva-1 is predominantly present in the nucleus but co-localizes with the LPA2 receptor in the cytosol or on the plasma membrane (PMID: 17965021).

Subunits (2):
- LPAR2 (lysophosphatidic acid receptor 2): Lysophosphatidic acid receptor 2
- SIVA1 (SIVA1 apoptosis inducing factor): Apoptosis regulatory protein Siva

Functions: G protein-coupled receptor signaling pathway; regulation of apoptotic process
